A KEGG ortholog group

## Functional classification
KEGG Orthology (KO) > Brite Hierarchies > Protein families: signaling and cellular processes > G protein-coupled receptors
G protein-coupled receptors > Rhodopsin family > Peptide > Adropin

The ortholog described above: G protein-coupled receptor 19
KEGG ortholog K04316
Symbol: GPR19

## Genes in model organisms
Homo sapiens (human): GPR19
Mus musculus (house mouse): Gpr19
Rattus norvegicus (rat): Gpr19
Danio rerio (zebrafish): gpr19

## References
O'Dowd BF et al. A novel gene codes for a putative G protein-coupled receptor with an abundant expression in brain. FEBS Lett 394:325-9 (1996) PMID:8830667
